Left side:
- hispidin [hispidin(1−)]: CHEBI:190288; formula C13H9O5, charge -1; SMILES O=c1cc([O-])cc(/C=C/c2ccc(O)c(O)c2)o1
- NADH [NADH(2−)]: CHEBI:57945; formula C21H27N7O14P2, charge -2; SMILES NC(=O)C1=CN([C@@H]2O[C@H](COP(=O)([O-])OP(=O)([O-])OC[C@H]3O[C@@H](n4cnc5c(N)ncnc54)[C@H](O)[C@@H]3O)[C@@H](O)[C@H]2O)C=CC1
- O2 [dioxygen]: CHEBI:15379; formula O2, charge 0; SMILES O=O
- H(+) [hydron]: CHEBI:15378; formula H, charge 1; SMILES [H+]
Right side:
- 3-hydroxyhispidin [3-hydroxyhispidin(1−)]: CHEBI:190289; formula C13H9O6, charge -1; SMILES O=c1oc(/C=C/c2ccc(O)c(O)c2)cc([O-])c1O
- NAD(+) [NAD(1−)]: CHEBI:57540; formula C21H26N7O14P2, charge -1; SMILES NC(=O)c1ccc[n+]([C@@H]2O[C@H](COP(=O)([O-])OP(=O)([O-])OC[C@H]3O[C@@H](n4cnc5c(N)ncnc54)[C@H](O)[C@@H]3O)[C@@H](O)[C@H]2O)c1
- H2O [water]: CHEBI:15377; formula H2O, charge 0; SMILES O
Reaction SMILES (left to right): O=C1C=C([O-])C=C(/C=C/C2=CC(O)=C(O)C=C2)O1.NC(=O)C1=CN([C@@H]2O[C@H](COP(=O)([O-])OP(=O)([O-])OC[C@H]3O[C@@H](N4C=NC5=C4N=CN=C5N)[C@H](O)[C@@H]3O)[C@@H](O)[C@H]2O)C=CC1.O=O.[H+]>>O=C1OC(/C=C/C2=CC(O)=C(O)C=C2)=CC([O-])=C1O.NC(=O)C1=CC=C[N+]([C@@H]2O[C@H](COP(=O)([O-])OP(=O)([O-])OC[C@H]3O[C@@H](N4C=NC5=C4N=CN=C5N)[C@H](O)[C@@H]3O)[C@@H](O)[C@H]2O)=C1.[H]O[H]
Status: approved, chemically balanced.

Enzymes curated in Swiss-Prot (1 proteins, 1 organisms):
- Neonothopanus nambi (Agaricus nambi): h3h, Hispidin-3-hydroxylase (A0A3G9K5C8; physiological direction left-to-right; by similarity)

Literature: PMID:32917724

These participants make up RHEA:71115: hispidin + NADH + O2 + H(+) = 3-hydroxyhispidin + NAD(+) + H2O
